Polypeptide chain elongation in Salinispora arenicola (strain CNS-205)

Class: Protein biosynthesis

Member: Elongation factor P, gene efp (Sare_1842), UniProt A8LY10
  Location: Cytoplasm
  Function: Involved in peptide bond synthesis. Stimulates efficient translation and peptide-bond synthesis on native or reconstituted 70S ribosomes in vitro. Probably functions indirectly by altering the affinity of the ribosome for aminoacyl-tRNA, thus increasing their reactivity as acceptors for peptidyl transferase.
  Evidence for the pathway: by sequence model
